Equation: a diacylglycerol + H2O = a monoacylglycerol + a fatty acid + H(+)
Left side:
- a diacylglycerol [diglyceride]: CHEBI:18035; formula C5H6O5R2, charge 0; SMILES *OCC(CO*)O*
- H2O [water]: CHEBI:15377; formula H2O, charge 0; SMILES O
Right side:
- a monoacylglycerol [monoacylglycerol]: CHEBI:17408; formula C4H7O4R, charge 0; SMILES *OCC(CO*)O*
- a fatty acid [fatty acid anion]: CHEBI:28868; formula CO2R, charge -1; SMILES *C(=O)[O-]
- H(+) [hydron]: CHEBI:15378; formula H, charge 1; SMILES [H+]
Reaction SMILES (left to right): *OCC(CO*)O*.[H]O[H]>>*OCC(CO*)O*.*C(=O)[O-].[H+]
Status: approved, chemically balanced.
General form of 3 reaction(s):
- a 1,2-diacylglycerol + H2O = a monoacylglycerol + a fatty acid + H(+) (RHEA:44444)
- di-(9Z)-octadecenoylglycerol + H2O = (9Z-octadecenoyl)-glycerol + (9Z)-octadecenoate + H(+) (RHEA:47868)
- a 1,3-diacylglycerol + H2O = a 1-acylglycerol + a fatty acid + H(+) (RHEA:78019)

Enzymes curated in Swiss-Prot (47 proteins, 15 organisms):
- Gibberella zeae (strain ATCC MYA-4620 / CBS 123657 / FGSC 9075 / NRRL 31084 / PH-1) (Wheat head blight fungus) (Fusarium graminearum): FGL2 (I1RCD3; experimental; PMID:25919623); FGL3 (I1RLL3; experimental; PMID:25919623); FGL1 (I1RPD9; curator inference; PMID:25919623)
- Homo sapiens (Human): DDHD2 (O94830; physiological direction left-to-right; by similarity); AADAC (P22760; physiological direction left-to-right; by similarity); LIPE (Q05469; experimental; PMID:19800417, PMID:8812477)
- Malassezia globosa (strain ATCC MYA-4612 / CBS 7966) (Dandruff-associated fungus): LIP1 (A8PUY1; experimental; PMID:17460728, PMID:24556587, PMID:25837472, PMID:25955297, PMID:26239010, PMID:26365206, PMID:27130210, PMID:27571030); MDL3 (A8PUY3; experimental; PMID:27130210); MDL2 (A8PUY5; experimental; PMID:28433636); MDL4 (A8PUY7; experimental; PMID:27130210); LIP4 (A8PX35; experimental; PMID:27130210); MDL5 (A8PX55; experimental; PMID:27130210); LIP6 (A8Q9M3; experimental; PMID:27130210); MDL6 (A8QB34; experimental; PMID:27130210); LIP7 (A8QCV4; experimental; PMID:27130210); LIP5 (A8QCV7; experimental; PMID:27130210); LIP2 (A8QCW4; experimental; PMID:22016565, PMID:27130210); LIP3 (A8QDF0; experimental; PMID:27130210)
- Malassezia restricta (Seborrheic dermatitis infection agent): LIP5 (A0A8R9YVA6; by similarity); LIP3 (A0A8R9YZM7; experimental; PMID:26298017); LIP2 (A0A8R9Z3C6; experimental; PMID:26298017); LIP4 (A0A8R9Z5V5; curator inference; PMID:26298017); LIP1 (P9WEM7; experimental; PMID:26298017)
- Malassezia restricta (strain ATCC 96810 / NBRC 103918 / CBS 7877) (Seborrheic dermatitis infection agent): LIP3 (A0A0K0VEZ4; experimental; PMID:26298017); LIP2 (A0A0K0VF36; experimental; PMID:26298017); LIP5 (A0A3G2S5J6; by similarity); LIP4 (A0A3G2S8R6; curator inference; PMID:26298017); LIP1 (P9WEM6; experimental; PMID:26298017)
- Mus musculus (Mouse): Lipe (P54310; experimental; PMID:20625037, PMID:23066022); Ddhd2 (Q80Y98; physiological direction left-to-right; experimental; PMID:25267624, PMID:37832604); Aadac (Q99PG0; physiological direction left-to-right; experimental; PMID:19654421)
- Penicillium camemberti: mdlA (P61870; experimental)
- Penicillium cyclopium: mdlA (P61869; experimental)
- Rattus norvegicus (Rat): Lipe (P15304; experimental; PMID:6643478); Aadac (Q9QZH8; physiological direction left-to-right; by similarity)
- Bos taurus (Bovine): LIPE (P16386; by similarity); AADAC (Q0P5B7; physiological direction left-to-right; by similarity)
- Fusarium solani (Filamentous fungus): NHL1 (Q9HE20; curator inference; PMID:11361331)
- Ictidomys tridecemlineatus (Thirteen-lined ground squirrel) (Spermophilus tridecemlineatus): LIPE (Q9R101; by similarity)
- Malassezia furfur (Pityriasis versicolor infection agent) (Pityrosporum furfur): LIP5 (D9N4H3; curator inference; PMID:31860440); LIP6 (D9N4H4; curator inference; PMID:31860440); LIP2 (E1CJK0; curator inference; PMID:31860440); LIP3 (E1CJK1; curator inference; PMID:31860440); LIP4 (E1CJK2; curator inference; PMID:31860440); LIP1 (Q2VG90; by similarity)
- Oryctolagus cuniculus (Rabbit): AADAC (Q7M370; physiological direction left-to-right; by similarity)
- Sus scrofa (Pig): LIPE (Q68J42; by similarity)

Literature: PMID:11717312

Enzyme classification: EC 3.1.1.79, hormone-sensitive lipase
Gene Ontology function: GO:0120516 diacylglycerol lipase activity
Cross-references: MetaCyc RXN-19279
Rhea entry RHEA:32731.
